A mathematical model (Homo sapiens)

Compartments: Human (size 1) NCIT:C48694; Mosquito (size 1) NCIT:C14198

Species
- Susceptible [Human]: symbol Susceptible_Human; initial 600
- Exposed [Human]: symbol Exposed_Human; initial 20; NCIT:C156623
- Infected [Human]: symbol Infected_Human; initial 3; NCIT:C128320
- Recovered: in Human; initial 0; NCIT:C25746
- Susceptible [Mosquito]: symbol Susceptible_Mosquito; initial 2400
- Exposed [Mosquito]: symbol Exposed_Mosquito; initial 30; NCIT:C17214
- Infected [Mosquito]: symbol Infected_Mosquito; initial 5; NCIT:C128320; NCIT:C123547

Reactions
1. Human Immigration: (nothing) => Susceptible [Human]
   rate = Human * Constant_flux__irreversible(Capital_lambda_h)
   NCIT:C85498
2. Human Birth: (nothing) => Susceptible [Human]
   rate = Human * human_birth_rate(Psi_h, N_h)
   NCIT:C25155
3. Human Loss of Immunity: Recovered => Susceptible [Human]
   rate = Human * rho_h * Recovered
   NCIT:C25559, NCIT:C16710
4. Human Infection: Susceptible [Human] => Exposed [Human]
   rate = Human * lambda_h * Susceptible_Human
   NCIT:C128320
5. Human Susceptible natural death: Susceptible [Human] => (nothing)
   rate = Human * f_h * Susceptible_Human
6. Human disease progression: Exposed [Human] => Infected [Human]
   rate = Human * v_h * Exposed_Human
7. Human Exposed natural death: Exposed [Human] => (nothing)
   rate = Human * f_h * Exposed_Human
8. Human Recovery: Infected [Human] => Recovered
   rate = Human * gamma_h * Infected_Human
   NCIT:C25746
9. Human disease-induced death: Infected [Human] => (nothing)
   rate = Human * delta_h * Infected_Human
10. Human Infectious natural death: Infected [Human] => (nothing)
   rate = Human * f_h * Infected_Human
11. Human Recovered natural death: Recovered => (nothing)
   rate = Human * f_h * Recovered
12. Mosquito birth: (nothing) => Susceptible [Mosquito]
   rate = Mosquito * Mosquito_birth_rate(Psi_v, N_v)
   NCIT:C25155
13. Mosquito infection: Susceptible [Mosquito] => Exposed [Mosquito]
   rate = Mosquito * lambda_v * Susceptible_Mosquito
   NCIT:C128320
14. Mosquito Susceptible death: Susceptible [Mosquito] => (nothing)
   rate = Mosquito * f_v * Susceptible_Mosquito
15. Mosquito disease progression: Exposed [Mosquito] => Infected [Mosquito]
   rate = Mosquito * v_v * Exposed_Mosquito
   NCIT:C17747
16. Mosquito Exposed death: Exposed [Mosquito] => (nothing)
   rate = Mosquito * f_v * Exposed_Mosquito
17. Mosquito Infected death: Infected [Mosquito] => (nothing)
   rate = Mosquito * f_v * Infected_Mosquito

Rules and equations
- Capital_lambda_h = {0.041 if Baseline_dummy_variable = 0; otherwise 0.033}
- Psi_h = {5.5e-05 if Baseline_dummy_variable = 0; otherwise 0.00011}
- Psi_v = {0.13 if Baseline_dummy_variable = 0; otherwise 0.13}
- sigma_v = {0.33 if Baseline_dummy_variable = 0; otherwise 0.5}
- sigma_h = {4.3 if Baseline_dummy_variable = 0; otherwise 19}
- Beta_hv = {0.022 if Baseline_dummy_variable = 0; otherwise 0.022}
- Beta_vh = {0.24 if Baseline_dummy_variable = 0; otherwise 0.48}
- Beta_tilde_vh = {0.024 if Baseline_dummy_variable = 0; otherwise 0.048}
- v_h = {0.1 if Baseline_dummy_variable = 0; otherwise 0.1}
- v_v = {0.083 if Baseline_dummy_variable = 0; otherwise 0.091}
- gamma_h = {0.0035 if Baseline_dummy_variable = 0; otherwise 0.0035}
- delta_h = {1.8e-05 if Baseline_dummy_variable = 0; otherwise 9e-05}
- rho_h = {0.0027 if Baseline_dummy_variable = 0; otherwise 0.00055}
- u_1h = {8.8e-06 if Baseline_dummy_variable = 0; otherwise 1.6e-05}
- u_2h = {2e-07 if Baseline_dummy_variable = 0; otherwise 3e-07}
- u_1v = {0.033 if Baseline_dummy_variable = 0; otherwise 0.033}
- u_2v = {4e-05 if Baseline_dummy_variable = 0; otherwise 2e-05}
- N_h = Susceptible_Human + Exposed_Human + Infected_Human + Recovered
- N_v = Susceptible_Mosquito + Exposed_Mosquito + Infected_Mosquito
- f_h = u_1h + u_2h * N_h
- f_v = u_1v + u_2v * N_v
- lambda_h = sigma_v * N_v * sigma_h / (sigma_v * N_v + sigma_h * N_h) * Beta_hv * Infected_Mosquito / N_v
- lambda_v = sigma_v * sigma_h * N_h / (sigma_v * N_v + sigma_h * N_h) * (Beta_vh * Infected_Human / N_h + Beta_tilde_vh * Recovered / N_h)

Functions
- human_birth_rate(Psi_h, N_h) = Psi_h * N_h
- Mosquito_birth_rate(Psi_v, N_v) = Psi_v * N_v
- Constant_flux__irreversible(v) = v

Parameters
Baseline_dummy_variable = 0

Initial assignments
- Susceptible_Human = {600 if Baseline_dummy_variable = 0; otherwise 500}
- Exposed_Human = {20 if Baseline_dummy_variable = 0; otherwise 10}
- Infected_Human = {3 if Baseline_dummy_variable = 0; otherwise 30}
- Susceptible_Mosquito = {2400 if Baseline_dummy_variable = 0; otherwise 4000}
- Exposed_Mosquito = {30 if Baseline_dummy_variable = 0; otherwise 100}
- Infected_Mosquito = {5 if Baseline_dummy_variable = 0; otherwise 50}

This is Chitnis2008 - Mathematical model of malaria transmission (BioModels BIOMD0000000949).

Organism: Homo sapiens
Publication: PMID 18293044
Annotated as: EFO:0001068, NCIT:C17214, NCIT:C34797, NCIT:C71292

Mathematical model of malaria transmission for low and high transmission rates.